EC 6.1.1.3: threonine--tRNA ligase (part 1 of 2)

Reaction catalysed:
- tRNA(Thr) + L-threonine + ATP = L-threonyl-tRNA(Thr) + AMP + diphosphate + H(+)
Other names: threonine translase; threonyl-tRNA synthetase
Class: Ligases (EC 6.-.-.-) > Forming carbon-oxygen bonds (EC 6.1.-.-) > Ligases forming aminoacyl-tRNA and related compounds (EC 6.1.1.-)
Rhea reactions: tRNA(Thr) + L-threonine + ATP = L-threonyl-tRNA(Thr) + AMP + diphosphate + H(+) (RHEA:24624)
Cofactors recorded on its proteins: Zn(2+) (677)

Swiss-Prot proteins (701 in 689 organisms):
- Acetivibrio thermocellus (strain ATCC 27405 / DSM 1237 / JCM 9322 / NBRC 103400 / NCIMB 10682 / NRRL B-4536 / VPI 7372) (Clostridium thermocellum): thrS (A3DET1)
- Acholeplasma laidlawii (strain PG-8A): thrS (A9NF46)
- Acidiphilium cryptum (strain JF-5): thrS (A5G0L2)
- Acidithiobacillus ferrooxidans (strain ATCC 23270 / DSM 14882 / CIP 104768 / NCIMB 8455) (Ferrobacillus ferrooxidans (strain ATCC 23270)): thrS (B7J7T0)
- Acidithiobacillus ferrooxidans (strain ATCC 53993 / BNL-5-31) (Leptospirillum ferrooxidans (ATCC 53993)): thrS (B5EN57)
- Acidobacterium capsulatum (strain ATCC 51196 / DSM 11244 / BCRC 80197 / JCM 7670 / NBRC 15755 / NCIMB 13165 / 161): thrS (C1F9K5)
- Acidovorax ebreus (strain TPSY) (Diaphorobacter sp. (strain TPSY)): thrS (B9MHX8)
- Acidovorax sp. (strain JS42): thrS (A1W8I6)
- Acinetobacter baumannii (strain AB0057): thrS (B7I688)
- Acinetobacter baumannii (strain AB307-0294): thrS (B7H005)
- Acinetobacter baumannii (strain ACICU): thrS (B2HTH0)
- Acinetobacter baumannii (strain ATCC 17978 / DSM 105126 / CIP 53.77 / LMG 1025 / NCDC KC755 / 5377): thrS (A3M299)
- Acinetobacter baumannii (strain AYE): thrS (B0V5P2)
- Acinetobacter baumannii (strain SDF): thrS (B0VKJ4)
- Acinetobacter baylyi (strain ATCC 33305 / BD413 / ADP1): thrS (Q6F860)
- Actinobacillus pleuropneumoniae serotype 3 (strain JL03): thrS (B0BSM2)
- Actinobacillus pleuropneumoniae serotype 5b (strain L20): thrS (A3MYU1)
- Actinobacillus pleuropneumoniae serotype 7 (strain AP76): thrS (B3H061)
- Actinobacillus succinogenes (strain ATCC 55618 / DSM 22257 / CCUG 43843 / 130Z): thrS (A6VNZ2)
- Aeromonas hydrophila subsp. hydrophila (strain ATCC 7966 / DSM 30187 / BCRC 13018 / CCUG 14551 / JCM 1027 / KCTC 2358 / NCIMB 9240 / NCTC 8049): thrS (A0KKP9)
- Aeromonas salmonicida (strain A449): thrS (A4SMA4)
- Aeropyrum pernix (strain ATCC 700893 / DSM 11879 / JCM 9820 / NBRC 100138 / K1): thrS-cat (Q9YDW0)
- Agrobacterium fabrum (strain C58 / ATCC 33970) (Agrobacterium tumefaciens (strain C58)): thrS (Q8UEL1)
- Alkalilimnicola ehrlichii (strain ATCC BAA-1101 / DSM 17681 / MLHE-1): thrS (Q0AAL5)
- Alteromonas mediterranea (strain DSM 17117 / CIP 110805 / LMG 28347 / Deep ecotype): thrS (B4RSL8)
- Anaeromyxobacter dehalogenans (strain 2CP-C): thrS (Q2IJC0)
- Anaeromyxobacter dehalogenans (strain ATCC BAA-258 / DSM 21875 / 2CP-1): thrS (B8J823)
- Anaeromyxobacter sp. (strain K): thrS (B4UAM8)
- Anaplasma marginale (strain Florida): thrS (B9KH76)
- Anaplasma marginale (strain St. Maries): thrS (Q5P9F6)
- Anoxybacillus flavithermus (strain DSM 21510 / WK1): thrS (B7GGN9)
- Aquifex aeolicus (strain VF5): thrS (O67583)
- Arabidopsis thaliana (Mouse-ear cress): At1g17960 (Q8GZ45), THRRS (O04630), EMB2761 (F4IFC5)
- Archaeoglobus fulgidus (strain ATCC 49558 / DSM 4304 / JCM 9628 / NBRC 100126 / VC-16): thrS (O29703)
- Aromatoleum aromaticum (strain DSM 19018 / LMG 30748 / EbN1) (Azoarcus sp. (strain EbN1)): thrS (Q5P7X5)
- Arthrobacter sp. (strain FB24): thrS (A0JXC7)
- Aster yellows witches'-broom phytoplasma (strain AYWB): thrS (Q2NIG3)
- Azoarcus olearius: thrS (A1K4E1)
- Azobacteroides pseudotrichonymphae genomovar. CFP2: thrS (B6YQ95)
- Azotobacter vinelandii (strain DJ / ATCC BAA-1303): thrS (C1DF42)
- Bacillus subtilis (strain 168): thrS (P18255), thrZ (P18256)
- Bacillus velezensis (strain DSM 23117 / BGSC 10A6 / LMG 26770 / FZB42) (Bacillus amyloliquefaciens subsp. plantarum): thrS (A7Z7I1)
- Bacteroides fragilis (strain ATCC 25285 / DSM 2151 / CCUG 4856 / JCM 11019 / LMG 10263 / NCTC 9343 / Onslow / VPI 2553 / EN-2): thrS (Q5LEQ6)
- Bacteroides fragilis (strain YCH46): thrS (Q64VP2)
- Bacteroides thetaiotaomicron (strain ATCC 29148 / DSM 2079 / JCM 5827 / CCUG 10774 / NCTC 10582 / VPI-5482 / E50): thrS (Q8AAP2)
- Bartonella bacilliformis (strain ATCC 35685 / KC583 / Herrer 020/F12,63): thrS (A1USJ2)
- Bartonella henselae (strain ATCC 49882 / DSM 28221 / CCUG 30454 / Houston 1) (Rochalimaea henselae): thrS (Q6G3K1)
- Bartonella quintana (strain Toulouse) (Rochalimaea quintana): thrS (Q6FZZ7)
- Bartonella tribocorum (strain DSM 28219 / CCUG 45778 / CIP 105476 / IBS 506): thrS (A9IVB0)
- Baumannia cicadellinicola subsp. Homalodisca coagulata: thrS (Q1LT04)
- Bdellovibrio bacteriovorus (strain ATCC 15356 / DSM 50701 / NCIMB 9529 / HD100): thrS (Q6MML0)
- Bifidobacterium animalis subsp. lactis (strain AD011): thrS (B8DUF4)
- Bifidobacterium longum (strain DJO10A): thrS (B3DRX5)
- Bifidobacterium longum (strain NCC 2705): thrS (Q8G6C2)
- Bifidobacterium longum subsp. infantis (strain ATCC 15697 / DSM 20088 / JCM 1222 / NCTC 11817 / S12): thrS (B7GR13)
- Bordetella avium (strain 197N): thrS (Q2L2M5)
- Bordetella bronchiseptica (strain ATCC BAA-588 / NCTC 13252 / RB50) (Alcaligenes bronchisepticus): thrS (Q7WKF7)
- Bordetella parapertussis (strain 12822 / ATCC BAA-587 / NCTC 13253): thrS (Q7W912)
- Bordetella pertussis (strain Tohama I / ATCC BAA-589 / NCTC 13251): thrS (Q7VY64)
- Bordetella petrii (strain ATCC BAA-461 / DSM 12804 / CCUG 43448 / CIP 107267 / Se-1111R): thrS (A9IRH6)
- Borrelia duttonii (strain Ly): thrS (B5RMR3)
- Borrelia garinii subsp. bavariensis (strain ATCC BAA-2496 / DSM 23469 / PBi) (Borreliella bavariensis): thrS (Q660F3)
- Borrelia hermsii (strain HS1 / DAH): thrS (B2S162)
- Borrelia recurrentis (strain A1): thrS (B5RQ59)
- Borrelia turicatae (strain 91E135): thrS (A1R0E4)
- Borreliella afzelii (strain PKo) (Borrelia afzelii): thrS (Q0SMD6)
- Borreliella burgdorferi (strain ATCC 35210 / DSM 4680 / CIP 102532 / B31) (Borrelia burgdorferi): thrS (O51662)
- Borreliella burgdorferi (strain ZS7) (Borrelia burgdorferi): thrS (B7J0G5)
- Bos taurus (Bovine): TARS3 (A6QNM8), TARS1 (Q3ZBV8)
- Brucella abortus (strain 2308): thrS (Q2YQ07)
- Brucella abortus (strain S19): thrS (B2S5S6)
- Brucella abortus biovar 1 (strain 9-941): thrS (Q57D65)
- Brucella canis (strain ATCC 23365 / NCTC 10854 / RM-666): thrS (A9M582)
- Brucella melitensis biotype 1 (strain ATCC 23456 / CCUG 17765 / NCTC 10094 / 16M): thrS (Q8YH89)
- Brucella melitensis biotype 2 (strain ATCC 23457): thrS (C0RJ44)
- Brucella suis (strain ATCC 23445 / NCTC 10510): thrS (B0CGM0)
- Brucella suis biovar 1 (strain 1330): thrS (Q8G0L8)
- Buchnera aphidicola subsp. Acyrthosiphon pisum (strain 5A): thrS (B8D8S6)
- Buchnera aphidicola subsp. Acyrthosiphon pisum (strain APS) (Acyrthosiphon pisum symbiotic bacterium): thrS (P57225)
- Buchnera aphidicola subsp. Acyrthosiphon pisum (strain Tuc7): thrS (B8D730)
- Buchnera aphidicola subsp. Baizongia pistaciae (strain Bp): thrS (P59554)
- Buchnera aphidicola subsp. Schizaphis graminum (strain Sg): thrS (P46244)
- Burkholderia ambifaria (strain ATCC BAA-244 / DSM 16087 / CCUG 44356 / LMG 19182 / AMMD) (Burkholderia cepacia (strain AMMD)): thrS (Q0BG06)
- Burkholderia ambifaria (strain MC40-6): thrS (B1YP13)
- Burkholderia cenocepacia (strain ATCC BAA-245 / DSM 16553 / LMG 16656 / NCTC 13227 / J2315 / CF5610) (Burkholderia cepacia (strain J2315)): thrS (B4E7I6)
- Burkholderia lata (strain ATCC 17760 / DSM 23089 / LMG 22485 / NCIMB 9086 / R18194 / 383): thrS (Q39H55)
- Burkholderia mallei (strain ATCC 23344): thrS (Q62KI2)
- Burkholderia mallei (strain NCTC 10229): thrS (A2S2N6)
- Burkholderia mallei (strain NCTC 10247): thrS (A3MJT8)
- Burkholderia mallei (strain SAVP1): thrS (A1V3R3)
- Burkholderia multivorans (strain ATCC 17616 / 249): thrS (A9ABF9)
- Burkholderia orbicola (strain MC0-3): thrS (B1K091)
- Burkholderia pseudomallei (strain 1106a): thrS (A3NUI4)
- Burkholderia pseudomallei (strain 1710b): thrS (Q3JT13)
- Burkholderia pseudomallei (strain 668): thrS (A3N8T1)
- Burkholderia pseudomallei (strain K96243): thrS (Q63TM2)
- Burkholderia thailandensis (strain ATCC 700388 / DSM 13276 / CCUG 48851 / CIP 106301 / E264): thrS (Q2SVD8)
- Burkholderia vietnamiensis (strain G4 / LMG 22486) (Burkholderia cepacia (strain R1808)): thrS (A4JDU4)
- Caenorhabditis elegans: tars-1 (P52709)
- Caldanaerobacter subterraneus subsp. tengcongensis (strain DSM 15242 / JCM 11007 / NBRC 100824 / MB4) (Thermoanaerobacter tengcongensis): thrS (Q8R9A4)
- Caldivirga maquilingensis (strain ATCC 700844 / DSM 13496 / JCM 10307 / IC-167): thrS (A8MBZ5)
- Campylobacter concisus (strain 13826): thrS (A7ZAZ7)
- Campylobacter curvus (strain 525.92): thrS (A7GVZ2)
- Campylobacter hominis (strain ATCC BAA-381 / DSM 21671 / CCUG 45161 / LMG 19568 / NCTC 13146 / CH001A): thrS (A7I107)
- Campylobacter jejuni (strain RM1221): thrS (Q5HWW3)
- Campylobacter jejuni subsp. doylei (strain ATCC BAA-1458 / RM4099 / 269.97): thrS (A7H1S0)
- Campylobacter jejuni subsp. jejuni serotype O:2 (strain ATCC 700819 / NCTC 11168): thrS (Q9PIS3)
- Campylobacter jejuni subsp. jejuni serotype O:23/36 (strain 81-176): thrS (A1VXT5)
- Campylobacter jejuni subsp. jejuni serotype O:6 (strain 81116 / NCTC 11828): thrS (A8FK07)
- Campylobacter lari (strain RM2100 / D67 / ATCC BAA-1060): thrS (B9KEB1)
- Carboxydothermus hydrogenoformans (strain ATCC BAA-161 / DSM 6008 / Z-2901): thrS (Q3ABS6)
- Caulobacter sp. (strain K31): thrS (B0T0Z7)
- Caulobacter vibrioides (strain ATCC 19089 / CIP 103742 / CB 15) (Caulobacter crescentus): thrS (Q9AAX8)
- Caulobacter vibrioides (strain NA1000 / CB15N) (Caulobacter crescentus): thrS (B8GZS7)
- Cellvibrio japonicus (strain Ueda107) (Pseudomonas fluorescens subsp. cellulosa): thrS (B3PL16)
- Cenarchaeum symbiosum (strain A): thrS (A0RU76)
- Cereibacter sphaeroides (strain ATCC 17023 / DSM 158 / JCM 6121 / CCUG 31486 / LMG 2827 / NBRC 12203 / NCIMB 8253 / ATH 2.4.1.) (Rhodobacter sphaeroides): thrS (Q3J0X4)
- Cereibacter sphaeroides (strain ATCC 17025 / ATH 2.4.3) (Rhodobacter sphaeroides): thrS (A4WQU1)
- Cereibacter sphaeroides (strain ATCC 17029 / ATH 2.4.9) (Rhodobacter sphaeroides): thrS (A3PLC6)
- Cereibacter sphaeroides (strain KD131 / KCTC 12085) (Rhodobacter sphaeroides): thrS (B9KKC7)
- Chelativorans sp. (strain BNC1): thrS (Q11JM1)
- Chlamydia abortus (strain DSM 27085 / S26/3) (Chlamydophila abortus): thrS (Q5L4T1)
- Chlamydia caviae (strain ATCC VR-813 / DSM 19441 / 03DC25 / GPIC) (Chlamydophila caviae): thrS (Q821I3)
- Chlamydia felis (strain Fe/C-56) (Chlamydophila felis): thrS (Q256F9)
- Chlamydia muridarum (strain MoPn / Nigg): thrS (Q9PJF9)
- Chlamydia pneumoniae (Chlamydophila pneumoniae): thrS (Q9Z7A0)
- Chlamydia trachomatis serovar A (strain ATCC VR-571B / DSM 19440 / HAR-13): thrS (Q3KLB6)
- Chlamydia trachomatis serovar D (strain ATCC VR-885 / DSM 19411 / UW-3/Cx): thrS (O84585)
- Chlamydia trachomatis serovar L2 (strain ATCC VR-902B / DSM 19102 / 434/Bu): thrS (B0B8F5)
- Chlamydia trachomatis serovar L2b (strain UCH-1/proctitis): thrS (B0BA34)
- Chlorobaculum tepidum (strain ATCC 49652 / DSM 12025 / NBRC 103806 / TLS) (Chlorobium tepidum): thrS (Q8KAN0)
- Chlorobium chlorochromatii (strain CaD3): thrS (Q3APV9)
- Chlorobium limicola (strain DSM 245 / NBRC 103803 / 6330): thrS (B3EEC1)
- Chlorobium phaeobacteroides (strain BS1): thrS (B3EKG9)
- Chlorobium phaeovibrioides (strain DSM 265 / 1930) (Prosthecochloris vibrioformis (strain DSM 265)): thrS (A4SCK4)
- Chloroherpeton thalassium (strain ATCC 35110 / GB-78): thrS (B3QUU7)
- Chromobacterium violaceum (strain ATCC 12472 / DSM 30191 / JCM 1249 / CCUG 213 / NBRC 12614 / NCIMB 9131 / NCTC 9757 / MK): thrS (Q7NYC6)
- Chromohalobacter israelensis (strain ATCC BAA-138 / DSM 3043 / CIP 106854 / NCIMB 13768 / 1H11) (Chromohalobacter salexigens): thrS (Q1QWK7)
- Citrifermentans bemidjiense (strain ATCC BAA-1014 / DSM 16622 / JCM 12645 / Bem) (Geobacter bemidjiensis): thrS (B5EBX9)
- Clostridioides difficile (strain 630) (Peptoclostridium difficile): thrS (Q189B8)
- Clostridium acetobutylicum (strain ATCC 824 / DSM 792 / JCM 1419 / IAM 19013 / LMG 5710 / NBRC 13948 / NRRL B-527 / VKM B-1787 / 2291 / W): thrS (Q97GK4)
- Clostridium botulinum (strain 657 / Type Ba4): thrS (C3KTK0)
- Clostridium botulinum (strain ATCC 19397 / Type A): thrS (A7FY87)
- Clostridium botulinum (strain Alaska E43 / Type E3): thrS (B2UYW3)
- Clostridium botulinum (strain Eklund 17B / Type B): thrS (B2TIT5)
- Clostridium botulinum (strain Hall / ATCC 3502 / NCTC 13319 / Type A): thrS (A5I6L8)
- Clostridium botulinum (strain Kyoto / Type A2): thrS (C1FKN0)
- Clostridium botulinum (strain Langeland / NCTC 10281 / Type F): thrS (A7GI05)
- Clostridium botulinum (strain Loch Maree / Type A3): thrS (B1L0T7)
- Clostridium botulinum (strain Okra / Type B1): thrS (B1IMV3)
- Clostridium kluyveri (strain ATCC 8527 / DSM 555 / NBRC 12016 / NCIMB 10680 / K1): thrS (A5N258)
- Clostridium kluyveri (strain NBRC 12016): thrS (B9E5W0)
- Clostridium novyi (strain NT): thrS (A0PZN1)
- Clostridium perfringens (strain 13 / Type A): thrS (Q8XI02)
- Clostridium perfringens (strain ATCC 13124 / DSM 756 / JCM 1290 / NCIMB 6125 / NCTC 8237 / Type A): thrS (Q0TMX8)
- Clostridium perfringens (strain SM101 / Type A): thrS (Q0SQM4)
- Clostridium tetani (strain Massachusetts / E88): thrS (Q891T0)
- Colwellia psychrerythraea (strain 34H / ATCC BAA-681) (Vibrio psychroerythus): thrS (Q480A9)
- Corynebacterium aurimucosum (strain ATCC 700975 / DSM 44827 / CIP 107346 / CN-1) (Corynebacterium nigricans): thrS (C3PGS1)
- Corynebacterium diphtheriae (strain ATCC 700971 / NCTC 13129 / Biotype gravis): thrS (Q6NGW2)
- Corynebacterium efficiens (strain DSM 44549 / YS-314 / AJ 12310 / JCM 11189 / NBRC 100395): thrS (Q8FPJ3)
- Corynebacterium glutamicum (strain ATCC 13032 / DSM 20300 / JCM 1318 / BCRC 11384 / CCUG 27702 / LMG 3730 / NBRC 12168 / NCIMB 10025 / NRRL B-2784 / 534): thrS (Q8NPZ0)
- Corynebacterium jeikeium (strain K411): thrS (Q4JVC7)
- Coxiella burnetii (strain RSA 493 / Nine Mile phase I): thrS (Q83C10)
- Cupriavidus necator (strain ATCC 17699 / DSM 428 / KCTC 22496 / NCIMB 10442 / H16 / Stanier 337) (Ralstonia eutropha): thrS (Q0KBZ3)
- Cupriavidus pinatubonensis (strain JMP 134 / LMG 1197) (Cupriavidus necator (strain JMP 134)): thrS (Q472N7)
- Cupriavidus taiwanensis (strain DSM 17343 / BCRC 17206 / CCUG 44338 / CIP 107171 / LMG 19424 / R1) (Ralstonia taiwanensis (strain LMG 19424)): thrS (B3R4J1)
- Cutibacterium acnes (strain DSM 16379 / KPA171202) (Propionibacterium acnes): thrS (Q6A8U3)
- Cytophaga hutchinsonii (strain ATCC 33406 / DSM 1761 / CIP 103989 / NBRC 15051 / NCIMB 9469 / D465): thrS (Q11UK3)
- Dechloromonas aromatica (strain RCB): thrS (Q47CM4)
- Dehalococcoides mccartyi (strain ATCC BAA-2100 / JCM 16839 / KCTC 5957 / BAV1): thrS (A5FRB3)
- Dehalococcoides mccartyi (strain ATCC BAA-2266 / KCTC 15142 / 195) (Dehalococcoides ethenogenes (strain 195)): thrS (Q3Z8G2)
- Dehalococcoides mccartyi (strain CBDB1): thrS (Q3ZXB5)
- Deinococcus deserti (strain DSM 17065 / CIP 109153 / LMG 22923 / VCD115): thrS (C1D0W2)
- Deinococcus geothermalis (strain DSM 11300 / CIP 105573 / AG-3a): thrS (Q1IY82)
- Deinococcus radiodurans (strain ATCC 13939 / DSM 20539 / JCM 16871 / CCUG 27074 / LMG 4051 / NBRC 15346 / NCIMB 9279 / VKM B-1422 / R1): thrS (Q9RSP3)
- Delftia acidovorans (strain DSM 14801 / SPH-1): thrS (A9C3D4)
- Desulfatibacillum aliphaticivorans: thrS (B8FN26)
- Desulforamulus reducens (strain ATCC BAA-1160 / DSM 100696 / MI-1) (Desulfotomaculum reducens): thrS (A4J4Y7)
- Desulforapulum autotrophicum (strain ATCC 43914 / DSM 3382 / VKM B-1955 / HRM2) (Desulfobacterium autotrophicum): thrS (C0QAP1)
- Desulfosudis oleivorans (strain DSM 6200 / JCM 39069 / Hxd3) (Desulfococcus oleovorans): thrS (A9A078)
- Desulfovibrio desulfuricans (strain ATCC 27774 / DSM 6949 / MB): thrS (B8J4E4)
- Dichelobacter nodosus (strain VCS1703A): thrS (A5EVK6)
- Dictyostelium discoideum (Social amoeba): thrS1 (Q54J66), thrS2 (Q8MP20)
- Dinoroseobacter shibae (strain DSM 16493 / NCIMB 14021 / DFL 12): thrS (A8LQX9)
- Ectopseudomonas mendocina (strain ymp) (Pseudomonas mendocina): thrS (A4XTS1)
- Edwardsiella ictaluri (strain 93-146): thrS (C5B846)
- Ehrlichia canis (strain Jake): thrS (Q3YQP0)
- Ehrlichia chaffeensis (strain ATCC CRL-10679 / Arkansas): thrS (Q2GI92)
- Ehrlichia ruminantium (strain Gardel): thrS (Q5FGP1)
- Ehrlichia ruminantium (strain Welgevonden): thrS (Q5H9Z4)
- Ehrlichia sennetsu (strain ATCC VR-367 / Miyayama) (Neorickettsia sennetsu): thrS (Q2GEB1)
- Encephalitozoon cuniculi (strain GB-M1) (Microsporidian parasite): ECU07_1570 (Q8SRH2)
- Enterobacter sp. (strain 638): thrS (A4W9M3)
- Enterococcus faecalis (strain ATCC 700802 / V583): thrS (Q830D0)
- Enterocytozoon bieneusi (strain H348) (Microsporidian parasite): EBI_22768 (B7XIA1)
- Erwinia tasmaniensis (strain DSM 17950 / CFBP 7177 / CIP 109463 / NCPPB 4357 / Et1/99): thrS (B2VEM1)
- Erythrobacter litoralis (strain HTCC2594): thrS (Q2N6X5)
- Escherichia coli (strain 55989 / EAEC): thrS (B7L6J2)
- Escherichia coli (strain ATCC 8739 / DSM 1576 / NBRC 3972 / NCIMB 8545 / WDCM 00012 / Crooks): thrS (B1IPK9)
- Escherichia coli (strain K12 / DH10B): thrS (B1XGI1)
- Escherichia coli (strain K12 / MC4100 / BW2952): thrS (C4ZYI1)
- Escherichia coli (strain K12): thrS (P0A8M3)
- Escherichia coli (strain SE11): thrS (B6IBD7)
- Escherichia coli (strain SMS-3-5 / SECEC): thrS (B1LE12)
- Escherichia coli (strain UTI89 / UPEC): thrS (Q1RB76)
- Escherichia coli O127:H6 (strain E2348/69 / EPEC): thrS (B7USA2)
- Escherichia coli O139:H28 (strain E24377A / ETEC): thrS (A7ZMI6)
- Escherichia coli O157:H7: thrS (Q8XE27)
- Escherichia coli O157:H7 (strain EC4115 / EHEC): thrS (B5YQ07)
- Escherichia coli O17:K52:H18 (strain UMN026 / ExPEC): thrS (B7N556)
- Escherichia coli O1:K1 / APEC: thrS (A1ABQ2)
- Escherichia coli O45:K1 (strain S88 / ExPEC): thrS (B7MAS9)
- Escherichia coli O6:H1 (strain CFT073 / ATCC 700928 / UPEC): thrS (P0A8M4)
- Escherichia coli O6:K15:H31 (strain 536 / UPEC): thrS (Q0THB0)
- Escherichia coli O7:K1 (strain IAI39 / ExPEC): thrS (B7NT58)
- Escherichia coli O8 (strain IAI1): thrS (B7M1C7)
- Escherichia coli O81 (strain ED1a): thrS (B7MVJ7)
- Escherichia coli O9:H4 (strain HS): thrS (A8A0R2)
- Escherichia fergusonii (strain ATCC 35469 / DSM 13698 / CCUG 18766 / IAM 14443 / JCM 21226 / LMG 7866 / NBRC 102419 / NCTC 12128 / CDC 0568-73): thrS (B7LQ71)
- Exiguobacterium sp. (strain ATCC BAA-1283 / AT1b): thrS (C4L461)
- Finegoldia magna (strain ATCC 29328 / DSM 20472 / WAL 2508) (Peptostreptococcus magnus): thrS (B0S169)
- Flavobacterium johnsoniae (strain ATCC 17061 / DSM 2064 / JCM 8514 / BCRC 14874 / CCUG 350202 / NBRC 14942 / NCIMB 11054 / UW101) (Cytophaga johnsonae): thrS (A5FP01)
- Flavobacterium psychrophilum (strain ATCC 49511 / DSM 21280 / CIP 103535 / JIP02/86): thrS (A6GY22)
- Francisella philomiragia subsp. philomiragia (strain ATCC 25017 / CCUG 19701 / FSC 153 / O#319-036): thrS (B0TY89)
- Francisella tularensis subsp. holarctica (strain FTNF002-00 / FTA): thrS (A7NDB6)
- Francisella tularensis subsp. holarctica (strain LVS): thrS (Q2A2J0)
- Francisella tularensis subsp. holarctica (strain OSU18): thrS (Q0BL41)
- Francisella tularensis subsp. mediasiatica (strain FSC147): thrS (B2SGS3)
- Francisella tularensis subsp. novicida (strain ATCC 15482 / CCUG 33449 / U112): thrS (A0Q762)
- Francisella tularensis subsp. tularensis (strain FSC 198): thrS (Q14I20)
- Francisella tularensis subsp. tularensis (strain SCHU S4 / Schu 4): thrS (Q5NGL8)
- Francisella tularensis subsp. tularensis (strain WY96-3418): thrS (A4IX68)
- Fusobacterium nucleatum subsp. nucleatum (strain ATCC 25586 / DSM 15643 / BCRC 10681 / CIP 101130 / JCM 8532 / KCTC 2640 / LMG 13131 / VPI 4355): thrS (Q8RFS6)
- Geobacillus kaustophilus (strain HTA426): thrS (Q5KWD2)
- Geobacillus sp. (strain WCH70): thrS (C5D639)
- Geobacter sp. (strain M21): thrS (C6DYJ5)
- Geobacter sulfurreducens (strain ATCC 51573 / DSM 12127 / PCA): thrS (Q74D04)
- Gillisella ampelina (strain ATCC BAA-846 / DSM 112012 / S4) (Agrobacterium vitis): thrS (B9JWF4)
- Glaesserella parasuis serovar 5 (strain SH0165) (Haemophilus parasuis): thrS (B8F5H9)
- Gloeobacter violaceus (strain ATCC 29082 / PCC 7421): thrS (Q7NCU0)
- Gluconacetobacter diazotrophicus (strain ATCC 49037 / DSM 5601 / CCUG 37298 / CIP 103539 / LMG 7603 / PAl5): thrS (A9HFP5)
- Gluconobacter oxydans (strain 621H) (Gluconobacter suboxydans): thrS (Q5FSP9)
- Granulibacter bethesdensis (strain ATCC BAA-1260 / CGDNIH1): thrS (Q0BRP0)
- Haemophilus ducreyi (strain 35000HP / ATCC 700724): thrS (Q7VKR9)
- Haemophilus influenzae (strain 86-028NP): thrS (Q4QK77)
- Haemophilus influenzae (strain ATCC 51907 / DSM 11121 / KW20 / Rd): thrS (P43014)
- Haemophilus influenzae (strain PittEE): thrS (A5UBX5)
- Haemophilus influenzae (strain PittGG): thrS (A5UEK1)
- Hahella chejuensis (strain KCTC 2396): thrS (Q2SDJ2)
- Halalkalibacterium halodurans (strain ATCC BAA-125 / DSM 18197 / FERM 7344 / JCM 9153 / C-125) (Bacillus halodurans): thrS (Q9K866)
- Haloarcula marismortui (strain ATCC 43049 / DSM 3752 / JCM 8966 / VKM B-1809) (Halobacterium marismortui): thrS (Q5UX65)
- Halobacterium salinarum (strain ATCC 29341 / DSM 671 / R1): thrS (B0R6G6)
- Halobacterium salinarum (strain ATCC 700922 / JCM 11081 / NRC-1) (Halobacterium halobium): thrS (Q9HP27)
- Haloquadratum walsbyi (strain DSM 16790 / HBSQ001): thrS (Q18H54)
- Halorhodospira halophila (strain DSM 244 / SL1) (Ectothiorhodospira halophila (strain DSM 244 / SL1)): thrS (A1WU53)
- Hamiltonella defensa subsp. Acyrthosiphon pisum (strain 5AT): thrS (C4K776)
- Helicobacter acinonychis (strain Sheeba): thrS (Q17VZ5)
- Helicobacter hepaticus (strain ATCC 51449 / 3B1): thrS (Q7VJ09)
- Helicobacter pylori (strain ATCC 700392 / 26695) (Campylobacter pylori): thrS (P56071)
- Helicobacter pylori (strain DSM 105292 / G27): thrS (B5Z9Q1)
- Helicobacter pylori (strain HPAG1): thrS (Q1CV33)
- Helicobacter pylori (strain J99 / ATCC 700824) (Campylobacter pylori J99): thrS (Q9ZMV3)
- Helicobacter pylori (strain P12): thrS (B6JPM2)
- Helicobacter pylori (strain Shi470): thrS (B2URV1)
- Herminiimonas arsenicoxydans: thrS (A4G619)
- Histophilus somni (strain 129Pt) (Haemophilus somnus): thrS (Q0I3M2)
- Histophilus somni (strain 2336) (Haemophilus somnus): thrS (B0UU42)
- Homo sapiens (Human): TARS3 (A2RTX5), TARS1 (P26639), TARS2 (Q9BW92)
- Hydrogenovibrio crunogenus (strain DSM 25203 / XCL-2) (Thiomicrospira crunogena): thrS (Q31F14)
- Hyperthermus butylicus (strain DSM 5456 / JCM 9403 / PLM1-5): thrS (A2BLF3)
- Hyphomonas neptunium (strain ATCC 15444): thrS (Q0BXC2)
- Idiomarina loihiensis (strain ATCC BAA-735 / DSM 15497 / L2-TR): thrS (Q5QYN4)
- Janthinobacterium sp. (strain Marseille) (Minibacterium massiliensis): thrS (A6SY30)
- Klebsiella variicola (strain 342) (Klebsiella pneumoniae): thrS (B5XQC6)
- Kosmotoga olearia (strain ATCC BAA-1733 / DSM 21960 / TBF 19.5.1): thrS (C5CI64)
- Lacticaseibacillus casei (strain BL23) (Lactobacillus casei): thrS (B3WF49)
- Lacticaseibacillus paracasei (strain ATCC 334 / BCRC 17002 / CCUG 31169 / CIP 107868 / KCTC 3260 / NRRL B-441) (Lactobacillus paracasei): thrS (Q037Z6)
- Lactiplantibacillus plantarum (strain ATCC BAA-793 / NCIMB 8826 / WCFS1) (Lactobacillus plantarum): thrS (Q88WU9)
- Lactobacillus acidophilus (strain ATCC 700396 / NCK56 / N2 / NCFM): thrS (Q5FIW3)
- Lactobacillus gasseri (strain ATCC 33323 / DSM 20243 / BCRC 14619 / CIP 102991 / JCM 1131 / KCTC 3163 / NCIMB 11718 / NCTC 13722 / AM63): thrS (Q041U6)
- Lactobacillus helveticus (strain DPC 4571): thrS (A8YWE1)
- Lactobacillus johnsonii (strain CNCM I-12250 / La1 / NCC 533): thrS (Q74IC0)
- Lactococcus lactis subsp. cremoris (strain MG1363): thrS (A2RN48)
- Lactococcus lactis subsp. cremoris (strain SK11): thrS (Q02WN1)
- Lactococcus lactis subsp. lactis (strain IL1403) (Streptococcus lactis): thrS (Q9CED2)
- Laribacter hongkongensis (strain HLHK9): thrS (C1DDA6)
- Latilactobacillus sakei subsp. sakei (strain 23K) (Lactobacillus sakei subsp. sakei): thrS (Q38VT0)
- Lawsonia intracellularis (strain PHE/MN1-00): thrS (Q1MRV8)
- Legionella pneumophila (strain Corby): thrS (A5IAK9)
- Legionella pneumophila (strain Lens): thrS (Q5WT82)
- Legionella pneumophila (strain Paris): thrS (Q5X1H3)
- Legionella pneumophila subsp. pneumophila (strain Philadelphia 1 / ATCC 33152 / DSM 7513): thrS (Q5ZS05)
- Leifsonia xyli subsp. xyli (strain CTCB07): thrS (Q6AFC3)
- Leptospira borgpetersenii serovar Hardjo-bovis (strain JB197): thrS (Q04R58)
- Leptospira borgpetersenii serovar Hardjo-bovis (strain L550): thrS (Q04ZG7)
- Leptospira interrogans serogroup Icterohaemorrhagiae serovar Lai (strain 56601): thrS (Q8F6R1)
- Leptospira interrogans serogroup Icterohaemorrhagiae serovar copenhageni (strain Fiocruz L1-130): thrS (Q72PK6)
- Leptothrix cholodnii (strain ATCC 51168 / LMG 8142 / SP-6) (Leptothrix discophora (strain SP-6)): thrS (B1XYZ3)
- Leuconostoc citreum (strain KM20): thrS (B1MXZ5)
- Leuconostoc mesenteroides subsp. mesenteroides (strain ATCC 8293 / DSM 20343 / BCRC 11652 / CCM 1803 / JCM 6124 / NCDO 523 / NBRC 100496 / NCIMB 8023 / NCTC 12954 / NRRL B-1118 / 37Y): thrS (Q03YF0)
- Levilactobacillus brevis (strain ATCC 367 / BCRC 12310 / CIP 105137 / JCM 1170 / LMG 11437 / NCIMB 947 / NCTC 947) (Lactobacillus brevis): thrS (Q03RK3)
- Ligilactobacillus salivarius (strain UCC118) (Lactobacillus salivarius): thrS (Q1WUN2)
- Listeria innocua serovar 6a (strain ATCC BAA-680 / CLIP 11262): thrS (Q92BF5)
- Listeria monocytogenes serotype 4a (strain HCC23): thrS (B8DHI9)
- Listeria monocytogenes serotype 4b (strain CLIP80459): thrS (C1KVK6)
- Listeria monocytogenes serotype 4b (strain F2365): thrS (Q71ZA9)
- Listeria monocytogenes serovar 1/2a (strain ATCC BAA-679 / EGD-e): thrS (Q8Y6X2)
- Listeria welshimeri serovar 6b (strain ATCC 35897 / DSM 20650 / CCUG 15529 / CIP 8149 / NCTC 11857 / SLCC 5334 / V8): thrS (A0AJ08)
- Magnetococcus marinus (strain ATCC BAA-1437 / JCM 17883 / MC-1): thrS (A0L4J6)
- Mannheimia succiniciproducens (strain KCTC 0769BP / MBEL55E): thrS (Q65TQ0)
- Maricaulis maris (strain MCS10) (Caulobacter maris): thrS (Q0AM08)
- Maridesulfovibrio salexigens (strain ATCC 14822 / DSM 2638 / NCIMB 8403 / VKM B-1763) (Desulfovibrio salexigens): thrS (C6BRH1)
- Marinobacter nauticus (strain ATCC 700491 / DSM 11845 / VT8) (Marinobacter aquaeolei): thrS (A1U2C3)
- Marinomonas sp. (strain MWYL1): thrS (A6VYI1)
- Mesorhizobium japonicum (strain LMG 29417 / CECT 9101 / MAFF 303099) (Mesorhizobium loti (strain MAFF 303099)): thrS (Q98LR2)
- Metallosphaera sedula (strain ATCC 51363 / DSM 5348 / JCM 9185 / NBRC 15509 / TH2): thrS-cat (A4YH38)
- Methanobrevibacter smithii (strain ATCC 35061 / DSM 861 / OCM 144 / PS): thrS (A5UMJ1)
- Methanocaldococcus jannaschii (strain ATCC 43067 / DSM 2661 / JAL-1 / JCM 10045 / NBRC 100440) (Methanococcus jannaschii): thrS (Q58597)
- Methanocella arvoryzae (strain DSM 22066 / NBRC 105507 / MRE50): thrS (Q0W3X9)
- Methanococcoides burtonii (strain DSM 6242 / NBRC 107633 / OCM 468 / ACE-M): thrS (Q12WD4)
- Methanococcus aeolicus (strain ATCC BAA-1280 / DSM 17508 / OCM 812 / Nankai-3): thrS (A6UW94)
- Methanococcus maripaludis (strain C5 / ATCC BAA-1333): thrS (A4FZ87)
- Methanococcus maripaludis (strain C6 / ATCC BAA-1332): thrS (A9A6L7)
- Methanococcus maripaludis (strain C7 / ATCC BAA-1331): thrS (A6VJ50)
- Methanococcus maripaludis (strain DSM 14266 / JCM 13030 / NBRC 101832 / S2 / LL): thrS (Q6M057)
- Methanococcus vannielii (strain ATCC 35089 / DSM 1224 / JCM 13029 / OCM 148 / SB): thrS (A6US27)
- Methanoculleus marisnigri (strain ATCC 35101 / DSM 1498 / JR1): thrS (A3CTJ9)
- Methanopyrus kandleri (strain AV19 / DSM 6324 / JCM 9639 / NBRC 100938): thrS (Q8TXW5)
- Methanoregula boonei (strain DSM 21154 / JCM 14090 / 6A8): thrS (A7I6P0)
- Methanosarcina acetivorans (strain ATCC 35395 / DSM 2834 / JCM 12185 / C2A): thrS (Q8TLX7)
